Organism: Mus musculus
Assembly: Heterooctamer

Components:
- Ddost (Dolichyl-diphosphooligosaccharide--protein glycosyltransferase 48 kDa subunit, UniProt O54734), 1 copy
- Tmem258 (Dolichyl-diphosphooligosaccharide--protein glycosyltransferase subunit TMEM258, UniProt P61166), 1 copy
- Dad1 (Dolichyl-diphosphooligosaccharide--protein glycosyltransferase subunit DAD1, UniProt P61804), 1 copy
- Stt3b (Dolichyl-diphosphooligosaccharide--protein glycosyltransferase subunit STT3B, UniProt Q3TDQ1), 1 copy
- Rpn1 (Dolichyl-diphosphooligosaccharide--protein glycosyltransferase subunit 1, UniProt Q91YQ5), 1 copy
- Ost4 (Dolichyl-diphosphooligosaccharide--protein glycosyltransferase subunit 4, UniProt Q99LX8), 1 copy
- Magt1 (Dolichyl-diphosphooligosaccharide--protein glycosyltransferase subunit MAGT1, UniProt Q9CQY5), 1 copy
- Rpn2 (Dolichyl-diphosphooligosaccharide--protein glycosyltransferase subunit 2, UniProt Q9DBG6), 1 copy

EC: 2.4.99.18
Rhea reactions: RHEA:22980
Evidence: biological system reconstruction evidence based on inference from background scientific knowledge used in manual assertion (ECO:0005547)
References: PMID 31831667, PMID 27085638, PMID 32316603

Complex: Oligosaccharyltransferase complex B, MAGT1 variant
Complex Portal accession: CPX-5822
Also called: OST-B complex; STT3B Oligosaccharyltransferase complex; STT3B complex

Oligosaccharyl transferase (OST) complex that catalyzes the initial transfer of a defined glycan (Glc3Man9GlcNAc2 in eukaryotes) from the lipid carrier dolichol-pyrophosphate to an asparagine residue within an Asn-X-Ser/Thr consensus motif in nascent polypeptide chains, the first step in protein N-glycosylation. N-glycosylation occurs post-translocationally.

Gene Ontology: oligosaccharyl transferase activity (GO:0004576); protein N-linked glycosylation (GO:0006487); endoplasmic reticulum membrane (GO:0005789); oligosaccharyltransferase complex (GO:0008250)